PLA2G4E
Organism: Homo sapiens
Identifier: Q3MJ16
Protein name: Cytosolic phospholipase A2 epsilon

Regulation collected from pathway and interaction resources:
Signalling regulators without a cited paper, each activates PLA2G4E: MAPK1, MAPK3, PLCG1, PLCG2 [Wang]
FOXP3 (Forkhead box protein P3) regulates transcription of PLA2G4E [HTRIdb; PMID 20554955]

Intercellular roles and location: intracellular, plasma membrane, receptor